an [MbtD non-ribosomal peptide synthase] (cpd48821) in ModelSEED biochemistry

formula C14H26N3O8PR2S, charge 0; SMILES *[NH2+][C@@H](COP(=O)([O-])OCC(C)(C)[C@@H](O)C(=O)NCCC(=O)NCCS)C(*)=O

Synonyms: MbtD NRPS

MetaCyc MbtD

Formed in:
- 2 NADPH + Salicyl-NRPS + L-Threonyl-Threonyl-Carrier-Proteins + a malonyl-[MbtD non-ribosomal peptide synthase] + N6-[(2Z)-unsaturated long-chain fatty acyl]-N6-hydroxy-L-lysyl-[MbtE peptidyl-carrier protein] + N6-hydroxy-L-lysyl-[MbtF peptidyl-carrier domain] <=> 2 H2O + 2 NADP + 2 ACP + a pre-mycobactin + an [MbtD non-ribosomal peptide synthase] + a holo-[MbtE peptidyl-carrier protein] + a holo-[MbtF peptidyl-carrier domain] (rxn57543)
Consumed in:
- Malonyl-CoA + an [MbtD non-ribosomal peptide synthase] <=> CoA + a malonyl-[MbtD non-ribosomal peptide synthase] (rxn57824)